trehalose biosynthesis IV (MetaCyc pathway; reactions matched in BKMS-react)

- maltose alpha-D-glucosyltransferase (EC 5.4.99.16): maltose = alpha,alpha-trehalose
   note: natural substrates
   ids: KEGG R01557,R06218; MetaCyc 5.4.99.16-RXN; BRENDA BR248
Gene names in square brackets are Swiss-Prot proteins with that EC number.